Transcription factor: HIF1A (hypoxia inducible factor 1 subunit alpha)
Organism: Homo sapiens
Source: TRRUST v2
Content: regulatory links found by sentence-based text mining and checked by hand

Activated targets (40):
- ACE (angiotensin I converting enzyme): PMID 19592460
- AGTR1 (angiotensin II receptor type 1): PMID 15718424
- ALAS2 (5'-aminolevulinate synthase 2): PMID 21207956
- ALDOA (aldolase, fructose-bisphosphate A): PMID 8955077
- AR (androgen receptor): PMID 17426252, 21056661
- ASS1 (argininosuccinate synthase 1): PMID 19934275
- BAX (BCL2 associated X, apoptosis regulator): PMID 15706354
- BNIP3 (BCL2 interacting protein 3): PMID 17848618, 17513511
- CA9 (carbonic anhydrase 9): PMID 12171890, 19154183, 17486380, 19238077
- CCN2 (cellular communication network factor 2): PMID 17034590
- CCR7 (C-C motif chemokine receptor 7): PMID 17178876, 19305150
- CXCR4 (C-X-C motif chemokine receptor 4): PMID 17075581, 19212630
- E2F3 (E2F transcription factor 3): PMID 20308562
- EDN1 (endothelin 1): PMID 19783678
- EDNRB (endothelin receptor type B): PMID 19783678
- ENO1 (enolase 1): PMID 8955077
- EPO (erythropoietin): PMID 8089148, 8663540, 16281953
- FGF2 (fibroblast growth factor 2): PMID 19492421
- HBEGF (heparin binding EGF like growth factor): PMID 22641673
- ITGB2 (integrin subunit beta 2): PMID 15235127
- LDHA (lactate dehydrogenase A): PMID 8955077
- LEP (leptin): PMID 18559540, 19080496
- MET (MET proto-oncogene, receptor tyrosine kinase): PMID 16099863
- MICA (MHC class I polypeptide-related sequence A): PMID 21092233
- MIF (macrophage migration inhibitory factor): PMID 20727156
- NR4A1 (nuclear receptor subfamily 4 group A member 1): PMID 14729605
- NT5E (5'-nucleotidase ecto): PMID 12370277
- PGK1 (phosphoglycerate kinase 1): PMID 8089148
- PTGES (prostaglandin E synthase): PMID 18050215
- RORA (RAR related orphan receptor A): PMID 14742449
- SETD2 (SET domain containing 2, histone lysine methyltransferase): PMID 18842833, 19091749
- SLC2A1 (solute carrier family 2 member 1): PMID 15525582, 16025159, 17426252, 17486380, 18097583
- SOCS1 (suppressor of cytokine signaling 1): PMID 20003295
- TERT (telomerase reverse transcriptase): PMID 15048086, 18754863
- TIMP2 (TIMP metallopeptidase inhibitor 2): PMID 17332917
- TWIST1 (twist family bHLH transcription factor 1): PMID 23623921, 21931630
- VIM (vimentin): PMID 22295844
- WASF3 (WASP family member 3): PMID 22581642
- XPC (XPC complex subunit, DNA damage recognition and repair factor): PMID 19934262
- ZNF217 (zinc finger protein 217): PMID 21483406

Repressed targets (10):
- RECK (reversion inducing cysteine rich protein with kazal motifs): PMID 20442303
- ACE2 (angiotensin converting enzyme 2): PMID 19592460
- SDHB (succinate dehydrogenase complex iron sulfur subunit B): PMID 17102089
- ABCB1 (ATP binding cassette subfamily B member 1): PMID 12067980
- BID (BH3 interacting domain death agonist): PMID 15024076
- CCND1 (cyclin D1): PMID 20179204
- APEX1 (apurinic/apyrimidinic endodeoxyribonuclease 1): PMID 19524065
- SLC29A1 (solute carrier family 29 member 1 (Augustine blood group)): PMID 19853583
- HIF1A (hypoxia inducible factor 1 subunit alpha): PMID 14744852
- CDH1 (cadherin 1): PMID 22295844

Targets reported both ways (3):
- VEGFA (vascular endothelial growth factor A): PMID 11749701, 12542982, 12820439, 15315159, 15735682, 15890092, 16052307, 16515634, 16540671, 16854277, 16900513, 17461470 and 22 more
- TGFB3 (transforming growth factor beta 3): PMID 16611863, 10831118
- MMP2 (matrix metallopeptidase 2): PMID 17335808, 17332917, 18570733

Targets, direction not stated (30):
- ALOX5AP (arachidonate 5-lipoxygenase activating protein): PMID 20448047
- ARNT (aryl hydrocarbon receptor nuclear translocator): PMID 12239177
- ARNT2 (aryl hydrocarbon receptor nuclear translocator 2): PMID 12239177
- CXCL12 (C-X-C motif chemokine ligand 12): PMID 12384916
- EGLN1 (egl-9 family hypoxia inducible factor 1): PMID 12839937, 22075993
- EGLN3 (egl-9 family hypoxia inducible factor 3): PMID 15156561
- ERCC2 (ERCC excision repair 2, TFIIH core complex helicase subunit): PMID 19934262
- FAM162A (family with sequence similarity 162 member A): PMID 15082785
- GAPDH (glyceraldehyde-3-phosphate dehydrogenase): PMID 11955624
- GCK (glucokinase): PMID 14612449
- KLK3 (kallikrein related peptidase 3): PMID 23884959
- LOX (lysyl oxidase): PMID 17685448
- MUC1 (mucin 1, cell surface associated): PMID 19141292
- MUC3A (mucin 3A, cell surface associated): PMID 16823775
- NR3C1 (nuclear receptor subfamily 3 group C member 1): PMID 15699159
- PFKFB3 (6-phosphofructo-2-kinase/fructose-2,6-biphosphatase 3): PMID 16025159
- PFKFB4 (6-phosphofructo-2-kinase/fructose-2,6-biphosphatase 4): PMID 16311927
- PIK3CA (phosphatidylinositol-4,5-bisphosphate 3-kinase catalytic subunit alpha): PMID 23060442
- PLAU (plasminogen activator, urokinase): PMID 14567996
- PPARA (peroxisome proliferator activated receptor alpha): PMID 14521756
- PPP1R3C (protein phosphatase 1 regulatory subunit 3C): PMID 20888814
- SERPINE1 (serpin family E member 1): PMID 11877282, 14567996, 17570486
- STAT3 (signal transducer and activator of transcription 3): PMID 23991099
- TFRC (transferrin receptor): PMID 10446187, 10446188
- TLR2 (toll like receptor 2): PMID 18159247
- TLR6 (toll like receptor 6): PMID 18159247
- TUBB3 (tubulin beta 3 class III): PMID 21176881
- TWIST2 (twist family bHLH transcription factor 2): PMID 21931630
- VEGFB (vascular endothelial growth factor B): PMID 21731766
- VHL (von Hippel-Lindau tumor suppressor): PMID 12205091, 15962286, 17140440
